Pathway figure: Main biomarkers and metabolic networks of BC99 intervening AALI (AD vs
Paper: Weizmannia coagulans BC99 Attenuates Oxidative Stress Induced by Acute Alcoholic Liver Injury via Nrf2/SKN-1 Pathway and Liver Metabolism Regulation. Ying Wu, et al. Antioxidants (Basel). 2025 Jan;14(1). PMC11760874, F4

Caption: Main biomarkers and metabolic networks of BC99 intervening AALI (AD vs. AH). (A) Metabolic pathway analysis of differential metabolites. Each bubble represents a metabolic pathway. The larger the bubble, the more important the pathway. (B) Correlation analysis of differential metabolites, * p < 0.05, ** p < 0.01. (C) The network of key metabolic pathways. Different colors indicate metabolites that were upregulated (blue) or downregulated (red) in the AH group compared with the AD group. Solid arrow indicates single process. Dotted arrow indicates multiple processes. Bar graphs show the levels of important differential metabolites, # p < 0.05 vs. the NC group. * p < 0.05, ** p < 0.01 vs. the AD group
